Pathway figure: Coumarin synthesis pathway
Paper: The biosynthetic pathway of coumarin and its genetic regulation in response to biotic and abiotic stresses. Yixue Wang, et al. Front Plant Sci. 2025;16(NA). PMC12222202, F2
Automatic matches of the figure's words to Homo sapiens gene names (unchecked): PAM, LRIT1, SHCBP1, TNFSF14, ADHFE1, LITAF, SMR3B

Caption: Coumarin synthesis pathway. PAL, phenylalanine ammonia-lyase; C4H, cinnamic acid 4-hydroxylase; 4CL, 4-coumarate-CoA ligase; C2’H, Cinnamate-2-hydroxylase; C3’H, Coumarate-3-hydroxylase; CCoAOMT, Caffeoyl-CoA-O-methyltransferase; F6’H, Feruloyl-CoA 6‘-hydroxylase; COSY, Coumarin synthase; S8H, Scopoletin 8-hydroxylase; PT, prenyltransferase; P5H, psoralen 5-hydroxylase; P8H, psoralen 8-hydroxylase; OMT, O-Methyltransferases. Black arrows indicate single direct reaction, dashed black arrows represent unauthenticated steps. General pathway metabolites are indicated by pink background. Simple Coumarins biosynthesis pathway metabolites are indicated by yellow background. Furococoumarin biosynthesis pathway metabolites are indicated by purple background. Pyranocoumarins biosynthesis pathway metabolites are indicated by blue background
